2-C-methyl-D-erythritol 2,4-cyclodiphosphate synthase (gene ISPF, UniProt C4Z3N3, HMDBP12235); also called MECDP-synthase, MECPP-synthase, MECPS

Organism: Lachnospira eligens ATCC 27750
EC: 4.6.1.12
Specific function: Involved in the biosynthesis of isopentenyl diphosphate (IPP) and dimethylallyl diphosphate (DMAPP), two major building blocks of isoprenoid compounds. Catalyzes the conversion of 4-diphosphocytidyl-2-C-methyl-D-erythritol 2-phosphate (CDP-ME2P) to 2-C-methyl-D-erythritol 2,4-cyclodiphosphate (ME-CPP) with a corresponding release of cytidine 5-monophosphate (CMP).
Domains: YgbB (PF02542)

Associated metabolites:
2-C-Methyl-D-erythritol

Pathways:
Biosynthesis of secondary metabolites (map01110); isopentenyl diphosphate biosynthesis via DXP pathway; Terpenoid backbone biosynthesis (map00900)

Gene Ontology:
Biological process: terpenoid biosynthetic process; isopentenyl diphosphate biosynthetic process, methylerythritol 4-phosphate pathway
Molecular function: metal ion binding; 2-C-methyl-D-erythritol 2,4-cyclodiphosphate synthase activity

References:
PMID 19321416